peptidoglycan recycling I (MetaCyc pathway; reactions matched in BKMS-react)

1. alpha-D-glucosamine 1-phosphate = D-glucosamine 6-phosphate
   enzyme: phosphoglucosamine mutase (EC 5.4.2.10) [Escherichia coli K-12 glmM; Bacillus subtilis subsp. subtilis str. 168 glmM]; phosphogalactosamine mutase (EC 5.4.2.13); phosphoglucomutase (alpha-D-glucose-1,6-bisphosphate-dependent) (EC 5.4.2.2) [Homo sapiens PGM1, PGM2; Mus musculus Pgm1, Pgm2; Saccharomyces cerevisiae S288C PGM1, PGM2; Escherichia coli K-12 pgm; Arabidopsis thaliana At1g23190, At1g70730, PGMP; Bacillus subtilis subsp. subtilis str. 168 pgcA]; phosphoacetylglucosamine mutase (EC 5.4.2.3) [Homo sapiens PGM3; Mus musculus Pgm3; Saccharomyces cerevisiae S288C PCM1; Arabidopsis thaliana DRT101]; phosphomannomutase (EC 5.4.2.8) [Homo sapiens PMM1, PMM2; Mus musculus Pmm1, Pmm2; Saccharomyces cerevisiae S288C SEC53; Escherichia coli K-12 manB; Arabidopsis thaliana PMM]
   note: intermediate (alpha-D-glucosamine 1,6-bisphosphate); natural substrates
   ids: KEGG R02060; MetaCyc 5.4.2.10-RXN; SABIO-RK 2077; BRENDA BR22836,BS141667
2. acetyl-CoA + alpha-D-glucosamine 1-phosphate = CoA + N-acetyl-alpha-D-glucosamine 1-phosphate
   enzyme: glucosamine-1-phosphate N-acetyltransferase (EC 2.3.1.157) [Escherichia coli K-12 glmU; Bacillus subtilis subsp. subtilis str. 168 glmU]
   note: natural substrates
   ids: KEGG R05332; MetaCyc 2.3.1.157-RXN; SABIO-RK 4940; BRENDA BR29474,BS189550
3. N-acetyl-D-glucosamine 6-phosphate + H2O = D-glucosamine 6-phosphate + acetate
   enzyme: N-acetylglucosamine-6-phosphate deacetylase (EC 3.5.1.25) [Homo sapiens AMDHD2; Mus musculus Amdhd2; Escherichia coli K-12 nagA; Bacillus subtilis subsp. subtilis str. 168 nagA]
   note: natural substrates
   ids: KEGG R02059; MetaCyc NAG6PDEACET-RXN; SABIO-RK 2076; BRENDA BR26100
4. (R)-lactate + N-acetyl-D-glucosamine 6-phosphate = N-acetylmuramate 6-phosphate + H2O
   enzyme: N-acetylmuramic acid 6-phosphate etherase (EC 4.2.1.126) [Escherichia coli K-12 murQ; Bacillus subtilis subsp. subtilis str. 168 murQ]
   note: possibly intermediate (2,3-unsaturated sugar)   two-step reaction (beta-eliminating and hydrolyzing); natural substrates
   ids: KEGG R08555; MetaCyc RXN0-4641; BRENDA BR49999
5. UDP-N-acetyl-alpha-D-muramate + NADP+ = UDP-N-acetyl-3-O-(1-carboxyvinyl)-alpha-D-glucosamine + NADPH + H+
   enzyme: UDP-N-acetylmuramate dehydrogenase (EC 1.3.1.98) [Escherichia coli K-12 murB; Bacillus subtilis subsp. subtilis str. 168 murB]
   note: NAD+ (see R03191); natural substrates
   ids: KEGG R03192; MetaCyc UDPNACETYLMURAMATEDEHYDROG-RXN; SABIO-RK 3021; BRENDA BR29223
6. ATP + UDP-N-acetyl-alpha-D-muramate + L-alanyl-gamma-D-glutamyl-meso-2,6-diaminoheptanedioate = ADP + phosphate + UDP-N-acetylmuramoyl-L-alanyl-gamma-D-glutamyl-meso-2,6-diaminoheptanedioate
   enzyme: UDP-N-acetylmuramate-L-alanyl-gamma-D-glutamyl-meso-2,6-diaminoheptanedioate ligase (EC 6.3.2.45) [Escherichia coli K-12 mpl]; murein peptide ligase (EC 6.3.2.B2)
   note: natural substrates
   ids: MetaCyc RXN0-2361; BRENDA BR51150
7. phosphoenolpyruvate + UDP-N-acetyl-alpha-D-glucosamine = phosphate + UDP-N-acetyl-3-O-(1-carboxyvinyl)-alpha-D-glucosamine
   enzyme: UDP-N-acetylglucosamine 1-carboxyvinyltransferase (EC 2.5.1.7) [Escherichia coli K-12 murA; Bacillus subtilis subsp. subtilis str. 168 murAA, murAB]
   note: natural substrates
   ids: KEGG R00660; MetaCyc UDPNACETYLGLUCOSAMENOLPYRTRANS-RXN; SABIO-RK 1042; BRENDA BR47474
8. UTP + N-acetyl-alpha-D-glucosamine 1-phosphate = diphosphate + UDP-N-acetyl-alpha-D-glucosamine
   enzyme: UDP-N-acetylglucosamine diphosphorylase (EC 2.7.7.23) [Homo sapiens UAP1; Mus musculus Uap1; Saccharomyces cerevisiae S288C QRI1; Escherichia coli K-12 glmU; Arabidopsis thaliana GLCNAC1PUT1, GLCNAC1PUT2; Bacillus subtilis subsp. subtilis str. 168 glmU]; UTP-monosaccharide-1-phosphate uridylyltransferase (EC 2.7.7.64) [Arabidopsis thaliana USP]; UDP-N-acetylgalactosamine diphosphorylase (EC 2.7.7.83) [Homo sapiens UAP1; Mus musculus Uap1; Arabidopsis thaliana GLCNAC1PUT1, GLCNAC1PUT2]; glucosamine-1-phosphate N-acetyltransferase (EC 2.3.1.157) [Escherichia coli K-12 glmU; Bacillus subtilis subsp. subtilis str. 168 glmU]
   note: natural substrates
   ids: KEGG R00416; MetaCyc NAG1P-URIDYLTRANS-RXN; SABIO-RK 870,871; BRENDA BR47870
9. ATP + 1,6-anhydro-N-acetyl-beta-muramate + H2O = ADP + N-acetylmuramate 6-phosphate
   enzyme: anhydro-N-acetylmuramic acid kinase (EC 2.7.1.170) [Escherichia coli K-12 anmK]
   note: natural substrates
   ids: MetaCyc RXN0-4621; SABIO-RK 12871; BRENDA BR49617
10. mature peptidoglycan (meso-DAP containing) = GlcNAc-1,6-anhMurNAc-L-Ala-gamma-D-Glu-meso-DAP-D-Ala + mature peptidoglycan (meso-DAP containing)
   enzyme:  (EC 4.2.2.f)
   note: natural substrates, generic
   ids: MetaCyc RXN-17391
11. GlcNAc-1,6-anhMurNAc-L-Ala-gamma-D-Glu-meso-DAP-D-Ala + H2O = N-acetyl-beta-D-glucosamine-1,6-anhydro-N-acetyl-beta-D-muramate + L-alanyl-gamma-D-glutamyl-meso-2,6-diaminopimeloyl-D-alanine
   enzyme: N-acetylmuramoyl-L-alanine amidase (EC 3.5.1.28) [Homo sapiens PGLYRP2; Mus musculus Pglyrp2; Escherichia coli K-12 amiA, amiB, amiC, amiD, ampD; Bacillus subtilis subsp. subtilis str. 168 amiE, blyA, cwlA, cwlC, cwlD, cwlH, lytC, xlyA, xlyB, yrvJ]
   note: natural substrates
   ids: MetaCyc RXN0-5225
12. N-acetyl-beta-D-glucosamine-1,6-anhydro-N-acetyl-beta-D-muramate + H2O = N-acetyl-D-glucosamine + 1,6-anhydro-N-acetyl-beta-D-muramate
   enzyme: beta-N-acetylhexosaminidase (EC 3.2.1.52) [Homo sapiens HEXA, HEXB, HEXD; Mus musculus Chil3, Hexa, Hexb, Hexd; Escherichia coli K-12 nagZ; Arabidopsis thaliana HEXO1, HEXO2, HEXO3; Bacillus subtilis subsp. subtilis str. 168 nagZ]
   note: natural substrates
   ids: MetaCyc RXN0-5226
13. L-alanyl-gamma-D-glutamyl-meso-2,6-diaminopimeloyl-D-alanine + H2O = L-alanyl-gamma-D-glutamyl-meso-diaminopimelate + D-alanine
   enzyme: Muramoyltetrapeptide carboxypeptidase (EC 3.4.17.13) [Escherichia coli K-12 ldcA, mepS]
   note: natural substrates
   ids: MetaCyc RXN0-5227
14. H+ + GlcNAc-1,6-anhMurNAc-L-Ala-gamma-D-Glu-meso-DAP-D-Ala = H+ + GlcNAc-1,6-anhMurNAc-L-Ala-gamma-D-Glu-meso-DAP-D-Ala
   enzyme: no enzyme assigned
   note: natural substrates
   ids: MetaCyc TRANS-RXN0-226
Gene names in square brackets are Swiss-Prot proteins with that EC number.